4-methylesculetin
Mus musculus, Comparative Toxicogenomics Database, MeSH C570020

4-methylesculetin results in decreased secretion of protein:
- Ifng, Il2 (PMID 22119283)

Interactions in context:
- 4-methylesculetin inhibits the reaction [Lipopolysaccharides results in increased secretion of IL1B protein] (PMID 22119283)
- 4-methylesculetin inhibits the reaction [Dextran Sulfate results in increased expression of IL6 protein] (PMID 29217385)
- 4-methylesculetin inhibits the reaction [Dextran Sulfate results in increased activity of MPO protein] (PMID 29217385)

Effects on cell and tissue processes:
- 4-methylesculetin inhibits the reaction [Dextran Sulfate results in decreased glutathione biosynthetic process], in Colon (PMID 29217385)
